Thiopental
Rattus norvegicus, Comparative Toxicogenomics Database, MeSH D013874

Thiopental results in increased phosphorylation of protein:
- Ptk2 (PMID 15194624)

Thiopental results in increased expression of mRNA:
- Sftpc (PMID 10969314)

Interactions in context:
- CACNA1I protein affects the susceptibility to Thiopental (PMID 15644869)
- Thiopental promotes the reaction [IL1B protein results in increased abundance of Nitrites] (PMID 9436821)
- Thiopental promotes the reaction [IL1B protein results in increased expression of NOS2 mRNA] (PMID 9436821)
- Thiopental promotes the reaction [IL1B protein results in increased expression of NOS2 protein] (PMID 9436821)
- Bicuculline inhibits the reaction [Thiopental inhibits the reaction [Vincristine results in decreased susceptibility to NGF protein]] (PMID 11991087)
- Thiopental inhibits the reaction [Vincristine results in decreased susceptibility to NGF protein] (PMID 11991087)
- Thiopental inhibits the reaction [Kainic Acid results in increased expression of NPY mRNA] (PMID 9427505)
- Thiopental inhibits the reaction [Kainic Acid results in increased expression of PENK mRNA] (PMID 9427505)
- bisindolylmaleimide I inhibits the reaction [Thiopental results in increased phosphorylation of PTK2 protein] (PMID 15194624)
- bisindolylmaleimide IX inhibits the reaction [Thiopental results in increased phosphorylation of PTK2 protein] (PMID 15194624)
- chelerythrine inhibits the reaction [Thiopental results in increased phosphorylation of PTK2 protein] (PMID 15194624)
- Thiopental affects the reaction [[Oxygen deficiency co-treated with Glucose deficiency] results in decreased phosphorylation of PTK2 protein] (PMID 15194624)

Effects on cell and tissue processes:
- Halothane promotes the reaction [Thiopental results in decreased cardiac muscle contraction], in Heart Atria (PMID 8447839)
- Thiopental results in decreased cardiac muscle contraction, in Heart Atria (PMID 8447839)
- Thiopental results in decreased cell death, in Hippocampus (PMID 16192539)
- Thiopental results in increased chemical synaptic transmission, in Hippocampus, Neurons, Cells, Cultured (PMID 11964596)
- Thiopental results in increased inhibitory postsynaptic potential, in CA1 Region, Hippocampal, Interneurons (PMID 15140905)
- Thiopental inhibits the reaction [1-hydroxy-2-oxo-3-(3-aminopropyl)-3-isopropyl-1-triazene results in increased positive regulation of cell death], in Fetus, Cerebral Cortex, Neurons, Cells, Cultured (PMID 10704975)
- Thiopental inhibits the reaction [Nitric Oxide results in increased positive regulation of cell death], in Fetus, Cerebral Cortex, Neurons, Cells, Cultured (PMID 10704975)
- Halothane inhibits the reaction [Thiopental results in decreased regulation of heart rate], in Heart (PMID 8447839)
- Halothane promotes the reaction [Thiopental results in decreased regulation of heart rate], in Heart (PMID 8447839)
- Reserpine inhibits the reaction [Halothane inhibits the reaction [Thiopental results in decreased regulation of heart rate]], in Heart (PMID 8447839)
- Thiopental results in decreased regulation of heart rate, in Heart (PMID 8447839)
- [Indomethacin co-treated with Thiopental] results in increased vasoconstriction, in Arteries (PMID 1443750)
- [Indomethacin co-treated with Thiopental] inhibits the reaction [Propofol results in increased vasodilation], in Arteries (PMID 1443750)
